Type: protein
Organism: Homo sapiens

Targets:
1. [this protein] up-regulates the activity of RHO by phosphorylation at Ser334, Ser338, Ser343. PMID 8617805
2. [this protein] down-regulates the activity of F2RL2 by phosphorylation. PMID 20463241
3. [this protein] down-regulates the activity of [this protein] by phosphorylation at Ser21, Ser491, Thr492. PMID 1527025
4. [this protein] down-regulates the activity of TIAM1 by phosphorylation. PMID 20463241
5. [this protein] down-regulates the activity of TIAM2 by phosphorylation. PMID 20463241

Regulator: GRK1
Identifier: Q15835
Protein name: Rhodopsin kinase GRK1